RHEA:67232: (6E)-8-(4-hydroxy-6-methoxy-7-methyl-3-oxo-1,3-dihydro-2-benzofuran-5-yl)-(3R)-hydroxy-2,6-dimethyloct-6-enoyl-CoA + NAD(+) = (6E)-8-(4-hydroxy-6-methoxy-7-methyl-3-oxo-1,3-dihydro-2-benzofuran-5-yl)-3-oxo-2,6-dimethyloct-6-enoyl-CoA + NADH + H(+)

Left side:
- (6E)-8-(4-hydroxy-6-methoxy-7-methyl-3-oxo-1,3-dihydro-2-benzofuran-5-yl)-(3R)-hydroxy-2,6-dimethyloct-6-enoyl-CoA [4-[(3R)-hydroxy-2,6-dimethyl-(6E)-octenoyl-CoA]-5-O-methyl-3-hydroxy-6-methyl-phthalide(4−)]: CHEBI:167866; formula C41H56N7O22P3S, charge -4; SMILES COc1c(C)c2c(c(O)c1C/C=C(\C)CC[C@@H](O)C(C)C(=O)SCCNC(=O)CCNC(=O)[C@H](O)C(C)(C)COP(=O)([O-])OP(=O)([O-])OC[C@H]1O[C@@H](n3cnc4c(N)ncnc43)[C@H](O)[C@@H]1OP(=O)([O-])[O-])C(=O)OC2
- NAD(+) [NAD(1−)]: CHEBI:57540; formula C21H26N7O14P2, charge -1; SMILES NC(=O)c1ccc[n+]([C@@H]2O[C@H](COP(=O)([O-])OP(=O)([O-])OC[C@H]3O[C@@H](n4cnc5c(N)ncnc54)[C@H](O)[C@@H]3O)[C@@H](O)[C@H]2O)c1
Right side:
- (6E)-8-(4-hydroxy-6-methoxy-7-methyl-3-oxo-1,3-dihydro-2-benzofuran-5-yl)-3-oxo-2,6-dimethyloct-6-enoyl-CoA [4-[3-oxo-2,6-dimethyl-(6E)-octenoyl-CoA]-5-O-methyl-3-hydroxy-6-methyl-phthalide(4−)]: CHEBI:167867; formula C41H54N7O22P3S, charge -4; SMILES COc1c(C)c2c(c(O)c1C/C=C(\C)CCC(=O)C(C)C(=O)SCCNC(=O)CCNC(=O)[C@H](O)C(C)(C)COP(=O)([O-])OP(=O)([O-])OC[C@H]1O[C@@H](n3cnc4c(N)ncnc43)[C@H](O)[C@@H]1OP(=O)([O-])[O-])C(=O)OC2
- NADH [NADH(2−)]: CHEBI:57945; formula C21H27N7O14P2, charge -2; SMILES NC(=O)C1=CN([C@@H]2O[C@H](COP(=O)([O-])OP(=O)([O-])OC[C@H]3O[C@@H](n4cnc5c(N)ncnc54)[C@H](O)[C@@H]3O)[C@@H](O)[C@H]2O)C=CC1
- H(+) [hydron]: CHEBI:15378; formula H, charge 1; SMILES [H+]
Reaction SMILES (left to right): COC1=C(C/C=C(\C)CC[C@@H](O)C(C)C(=O)SCCNC(=O)CCNC(=O)[C@H](O)C(C)(C)COP(=O)([O-])OP(=O)([O-])OC[C@H]2O[C@@H](N3C=NC4=C3N=CN=C4N)[C@H](O)[C@@H]2OP(=O)([O-])[O-])C(O)=C2C(=O)OCC2=C1C.NC(=O)C1=CC=C[N+]([C@@H]2O[C@H](COP(=O)([O-])OP(=O)([O-])OC[C@H]3O[C@@H](N4C=NC5=C4N=CN=C5N)[C@H](O)[C@@H]3O)[C@@H](O)[C@H]2O)=C1>>COC1=C(C/C=C(\C)CCC(=O)C(C)C(=O)SCCNC(=O)CCNC(=O)[C@H](O)C(C)(C)COP(=O)([O-])OP(=O)([O-])OC[C@H]2O[C@@H](N3C=NC4=C3N=CN=C4N)[C@H](O)[C@@H]2OP(=O)([O-])[O-])C(O)=C2C(=O)OCC2=C1C.NC(=O)C1=CN([C@@H]2O[C@H](COP(=O)([O-])OP(=O)([O-])OC[C@H]3O[C@@H](N4C=NC5=C4N=CN=C5N)[C@H](O)[C@@H]3O)[C@@H](O)[C@H]2O)C=CC1.[H+]
Status: approved, chemically balanced.
Gene Ontology function: GO:0106386 (3R)-3-hydroxyacyl-CoA dehydrogenase (NAD+) activity
Specific form of: a (3R)-3-hydroxyacyl-CoA + NAD(+) = a 3-oxoacyl-CoA + NADH + H(+) (RHEA:32711)

Literature: PMID:31209052
